O-mycaminosyltylonolide 6-deoxyallosyltransferase
EC 2.4.1.317
Class: Transferases > Glycosyltransferases > Hexosyltransferases
Systematic name: dTDP-6-deoxy-alpha-D-allose:5-O-beta-D-mycaminosyltylonolide 23-O-6-deoxy-alpha-D-allosyltransferase
Also called: tylN (gene name)

Reaction:
5-O-beta-D-mycaminosyltylonolide + dTDP-6-deoxy-alpha-D-allose = dTDP + demethyllactenocin

Reactions in KEGG:
5-O-beta-D-Mycaminosyltylonolide + dTDP-6-deoxy-D-allose <=> Demethyllactenocin + dTDP (R06451)

Substrates:
5-O-beta-D-mycaminosyltylonolide; dTDP-6-deoxy-alpha-D-allose

Products:
dTDP; demethyllactenocin

Pathways:
Biosynthesis of 12-, 14- and 16-membered macrolides (map00522)
Metabolic pathways (map01100)
Biosynthesis of secondary metabolites (map01110)

Comment:
The enzyme participates in the biosynthetic pathway of the macrolide antibiotic tylosin, which is produced by several species of Streptomyces bacteria.

Orthologs:
O-mycaminosyltylonolide 6-deoxyallosyltransferase (tylN, K15993)

History:
EC 2.4.1.317 created 2014

References:
Wilson VT and Cundliffe E. Characterization and targeted disruption of a glycosyltransferase gene in the tylosin producer, Streptomyces fradiae. Gene 214:95-100 (1998) PMID:9651492
